Pathway: ADP-L-glycero-beta-D-manno-heptose biosynthesis
Organism: Caulobacter vibrioides (strain ATCC 19089 / CIP 103742 / CB 15) (Caulobacter crescentus)

Class: Nucleotide-sugar biosynthesis

Sub-pathway: ADP-L-glycero-beta-D-manno-heptose from D-glycero-beta-D-manno-heptose 7-phosphate
Step 1 of 4: Bifunctional protein HldE, gene hldE (CC_3640), UniProt Q9A2C5, EC 2.7.1.167, 2.7.7.70
  D-glycero-beta-D-manno-heptose 7-phosphate + ATP = D-glycero-beta-D-manno-heptose 1,7-bisphosphate + ADP + H(+) [RHEA:27473]
  D-glycero-beta-D-manno-heptose 1-phosphate + ATP + H(+) = ADP-D-glycero-beta-D-manno-heptose + diphosphate [RHEA:27465]
  Function: Catalyzes the phosphorylation of D-glycero-D-manno-heptose 7-phosphate at the C-1 position to selectively form D-glycero-beta-D-manno-heptose-1,7-bisphosphate.
  Function: Catalyzes the ADP transfer from ATP to D-glycero-beta-D-manno-heptose 1-phosphate, yielding ADP-D-glycero-beta-D-manno-heptose.
  Evidence for the pathway: by sequence model
Step 3 of 4: Bifunctional protein HldE, gene hldE (CC_3640), UniProt Q9A2C5, EC 2.7.1.167, 2.7.7.70
  D-glycero-beta-D-manno-heptose 7-phosphate + ATP = D-glycero-beta-D-manno-heptose 1,7-bisphosphate + ADP + H(+) [RHEA:27473]
  D-glycero-beta-D-manno-heptose 1-phosphate + ATP + H(+) = ADP-D-glycero-beta-D-manno-heptose + diphosphate [RHEA:27465]
  Evidence for the pathway: by sequence model
